# Pyridostigmine Drug Metabolism Action Pathway (PW144663)

Organism: Homo sapiens
Category: Drug Action

## Compounds and other labels in the diagram
Pyridostigmine